Pathway figure: Endocrine therapy resistance in breast cancer: current status, possible mechanisms and overcoming strategies
Paper: Endocrine therapy resistance in breast cancer: current status, possible mechanisms and overcoming strategies. Weimin Fan, et al. Future Med Chem. 2015 Aug;7(12):1511-1519. PMC5558537, F2

Caption: In ER-positive breast tumors, genomic ER activity meditated by nuclear-initiated steroid signaling always predominates (see ), although some nongenomic signaling on acting ER that resides at the membrane and/or cytoplasm also occurs. This situation is usually upon acquisition of tamoxifen resistance or adaptation to hormone deprivation. Therefore, several tyrosine kinase receptors such as HER2 and EGFR as well as IGFR signaling become activated. Tyrosine kinase receptor-induced kinases phosphorylate nuclear ER and its CoA, thus promoting genomic ER activity and enhancing gene expression. As a result, genomic and nongenomic activities of ER and their crosstalk with growth factor tyrosine kinase pathways cooperative in promoting gene transcription, thus leading to endocrine resistance. Targeting the growth factor receptor pathway at different nodal points using antibodies (trastuzumab) and tyrosine kinase inhibitors (gefitinib, erlotinib and lapatinib) or other signal transduction inhibitors (e.g., mTOR inhibitors and MEK inhibitors) can eliminate the molecular crosstalk and overcome endocrine resistance.CoA: Coactivator; ER: Estrogen receptor; ERE: Estrogen response element.Adapted with permission from [].
